WNT4: innate immunity interactions
Curated in InnateDB. Organism: Homo sapiens.

- SOX11 interacts with WNT4 (physical association; WNT4 dna). chromatin immunoprecipitation assay, mantle cell lymphoma cell, PMID 24681958